PLEKHS1 (Homo sapiens): relations recorded in Comparative Toxicogenomics Database

PLEKHS1 is affected by 17beta-estradiol [PMID 21185374]; Aflatoxin B2 alpha [PMID 30157460]; N(alpha)-methyl-L-tryptophan [PMID 31054353]; all-trans-retinoic acid [PMID 23830798]; benzo[a]pyrene [PMID 27901495]; benzo[e]pyrene [PMID 30157460]; bisphenol A [PMID 31601247]; fonofos [PMID 22847954]; fulvestrant [PMID 31601247]; methapyrilene [PMID 30157460]; parathion [PMID 22847954]; propanal [PMID 26079696]; raloxifene hydrochloride [PMID 21185374]; sodium arsenite [PMID 24570342, 37682722]; terbufos [PMID 22847954].